# Plasma
Organism: Homo sapiens
Source: Vesiclepedia, tissue

Members (1516):
2, A1BG, A2M, A2ML1, AARS1, ABCA7, ABCB6, ABHD14B, ABHD16A, ACACA, ACADM, ACAT1, ACHE, ACLY, ACO2, ACP1, ACTA1, ACTA2, ACTB, ACTBL2, ACTC1, ACTG1, ACTG2, ACTN1, ACTN2, ACTN3, ACTN4, ACTR1A, ACTR2, ACTR3, ACTR5, ADAM10, ADAMTS16, ADAMTS9, ADAR, ADCY7, ADD1, ADD2, ADGRE5, ADIPOQ, AEBP1, AFM, AFMID, AGPAT1, AGT, AHCY, AHNAK, AHSG, AK1, AK2
AK3, AKR1A1, AKR7A2, ALAD, ALB, ALDH16A1, ALDH1A1, ALDH1L1, ALDH3A1, ALDH7A1, ALDOA, ALDOC, ALKAL1, ALOX12, ALPP, AMBP, AMPD2, AMY1A, AMY1B, AMY1C, AMZ1, ANK1, ANK2, ANK3, ANKAR, ANKDD1B, ANKLE1, ANKRD12, ANKRD26, ANKUB1, ANO10, ANO6, ANPEP, ANXA1, ANXA11, ANXA2, ANXA3, ANXA4, ANXA5, ANXA6, ANXA7, AP1B1, AP1G1, AP1M1, AP1S2, AP2A1, AP2M1, APCS, APEH, APMAP
APOA1, APOA2, APOB, APOC1, APOC2, APOC3, APOC4, APOD, APOE, APOF, APOH, APOL1, APOM, APP, APPL2, APRT, AQP1, ARF1, ARF3, ARF4, ARF5, ARF6, ARG1, ARHGAP1, ARHGAP15, ARHGAP18, ARHGAP45, ARHGAP6, ARHGAP8, ARHGDIA, ARHGDIB, ARHGEF11, ARL6IP5, ARL8A, ARL8B, ARMH1, ARPC1B, ARPC2, ARPC3, ARPC4, ARPC5, ASAH1, ASL, ASPM, ASPRV1, ATG2B, ATIC, ATL2, ATL3, ATP1A1
ATP1A2, ATP1A3, ATP2A2, ATP2A3, ATP2B3, ATP2B4, ATP5F1A, ATP5F1B, ATP5F1C, ATP5F1D, ATP5ME, ATP5MF, ATP5MG, ATP5MK, ATP5PB, ATP5PD, ATP5PO, ATP6AP2, ATP6V0D1, ATP6V1A, ATP6V1B2, ATP6V1E1, ATR, ATRN, AZGP1, AZU1, B2M, B4GALT7, BAG2, BANF1, BASP1, BAX, BCAM, BCAP31, BCHE, BEND4, BGLAP, BIN2, BLM, BLMH, BLTP1, BLVRB, BPIFA1, BPIFB1, BRCA2, BRD4, BRIP1, BRPF1, BSG, BTD
BTK, C1QA, C1QB, C1QC, C1R, C1RL, C1S, C1orf174, C2, C2orf88, C3, C4A, C4B, C4BPA, C4BPB, C5, C6, C7, C8A, C8B, C8G, C9, C9orf78, CA1, CA2, CA3, CABIN1, CALD1, CALM1, CALM2, CALM3, CALML3, CALML5, CALR, CAMK2D, CAMP, CAND1, CANX, CAP1, CAPN1, CAPN2, CAPNS1, CAPZA1, CAPZA2, CAPZB, CASP14, CASP8AP2, CASS4, CAT, CAV1
CAVIN2, CBR1, CCDC154, CCDC171, CCDC30, CCDC80, CCHCR1, CCL21, CCL5, CCPG1, CCT2, CCT3, CCT4, CCT5, CCT6A, CCT7, CCT8, CD14, CD163L1, CD226, CD247, CD274, CD34, CD36, CD3D, CD4, CD44, CD47, CD59, CD5L, CD63, CD81, CD84, CD8A, CD9, CDC42, CDC42SE2, CDH1, CDH5, CDSN, CEACAM1, CEACAM5, CEACAM8, CENPH, CEP135, CEP43, CFAP100, CFB, CFD, CFH
CFHR1, CFHR2, CFI, CFL1, CFP, CHD4, CHD9, CHMP6, CHRNG, CHST1, CHST11, CHSY3, CIB1, CILP, CISD2, CKAP5, CLDN3, CLDN4, CLEC1B, CLEC3B, CLIC1, CLIC4, CLINT1, CLNK, CLTA, CLTC, CLTCL1, CLU, CMBL, CMPK1, CMTM5, CMTM6, CNN2, CNOT6L, CNP, CNRIP1, CNST, COA8, COL18A1, COL25A1, COL6A3, COLEC10, COLEC11, COMT, COPA, COPB2, COPE, COPG1, COPS3, COPS4
COPS5, COPS8, COPZ1, CORO1A, CORO1B, CORO1C, COTL1, COX4I1, COX5A, COX6B1, CP, CPB2, CPN1, CPN2, CPNE1, CPT1A, CR1, CRIP2, CRKL, CRLF3, CROCC, CRP, CS, CSF1R, CSRNP1, CSRP1, CST7, CSTA, CSTB, CTBS, CTSA, CTSB, CTSC, CTSD, CTTN, CUL1, CUL9, CWC25, CYB5R1, CYB5R2, CYB5R3, CYFIP1, CYP1A2, CYP4Z1, CYP51A1, CYRIB, DAAM1, DAD1, DAPL1, DBI
DBN1, DBNL, DCAF6, DCD, DCLRE1B, DCSTAMP, DCTN2, DCX, DDB1, DDOST, DDX21, DDX51, DECR1, DEFA1B, DENND2D, DERA, DES, DGAT1, DHRS11, DHRS7, DHX30, DIABLO, DIAPH1, DIP2B, DLD, DLST, DMTN, DMXL1, DNAH2, DNAH3, DNAH5, DNAH7, DNAJC7, DNASE1L3, DNM1, DNM1L, DOP1A, DPP4, DPYSL2, DSC1, DSC3, DSCAM, DSG1, DSP, DSTN, DTD1, DUS3L, DUSP3, DYNC1I2, DYNC2H1
EBF2, EBP, ECE1, ECH1, ECHS1, ECM1, EEA1, EEF1A1, EEF1A2, EEF1B2, EEF1D, EEF1G, EEF2, EGFR, EHD1, EHD3, EHD4, EHHADH, EIF2S1, EIF3C, EIF4A1, EIF4A2, EIF5A, EMD, EMILIN1, ENDOD1, ENO1, ENO2, ENO3, ENPP1, ENPP5, EPB41, EPB42, EPHA1, EPPK1, EPX, ERAP1, ERBIN, ERICH6B, ERP29, ERP44, ESAM, ESD, ESS2, ESYT1, ESYT2, ETFA, ETFB, EXOC4, EXOSC1
EZR, F11R, F12, F13A1, F13B, F2, F3, F5, F8, F9, FABP5, FAM135B, FAM162A, FAM78B, FASLG, FASN, FBF1, FBLN1, FBXO7, FCER1G, FCGBP, FCN1, FCN2, FCN3, FDPS, FERMT3, FETUB, FGA, FGB, FGFRL1, FGG, FH, FHAD1, FHL1, FHOD1, FIGNL2, FLG, FLG2, FLII, FLNA, FLNB, FLNC, FLOT1, FLOT2, FN1, FN3K, FOXJ2, FRMD3, FTH1, FYB1
FYN, G6PC2, G6PD, GAK, GANAB, GAPDH, GARS1, GBA1, GC, GCC2, GCLM, GCN1, GDI1, GDI2, GFAP, GGCX, GJB1, GLIPR2, GLOD4, GLRA2, GLRX, GLUD1, GLUL, GLYAT, GMEB1, GMFG, GMPR, GNA13, GNAI2, GNAI3, GNAQ, GNAS, GNAZ, GNB1, GNB2, GNG2, GNG5, GOLGA3, GOT1, GOT2, GP1BA, GP1BB, GP5, GP9, GPD2, GPI, GPLD1, GPR160, GPX1, GPX3
GRB2, GRHPR, GRID2, GRIN1, GRIN2A, GRN, GSAP, GSDMA, GSN, GSS, GSTA1, GSTK1, GSTM1, GSTO1, GSTP1, GYPA, GYPC, H1-5, H2AC1, H2AC12, H2AC14, H2AC15, H2AC18, H2AC20, H2AC21, H2AC25, H2AC4, H2AC6, H2AC7, H2AJ, H2AX, H2AZ1, H2AZ2, H2BC12, H2BC3, H4C4, HABP2, HACD3, HADH, HADHA, HADHB, HBA2, HBB, HBD, HBG2, HCN3, HERC1, HES1, HGFAC, HGS
HIBCH, HIP1, HJURP, HK1, HLA-A, HLA-DRA, HLA-DRB5, HLA-E, HMGCL, HP, HPCAL1, HPR, HPRT1, HPSE, HPX, HRAS, HRG, HRNR, HSD17B10, HSD17B12, HSD17B4, HSP90AA1, HSP90AB1, HSP90B1, HSPA1A, HSPA1B, HSPA1L, HSPA2, HSPA4, HSPA5, HSPA6, HSPA8, HSPA9, HSPB1, HSPD1, HSPE1, HSPG2, HTR2A, HYOU1, ICAM2, ICAM3, ICAM4, IDH1, IDH2, IDH3A, IDO2, IFI30, IGFALS, IGLL1, IGLL5
IHH, IK, IKZF5, IL1RAP, IL1RAPL2, IL26, ILK, IMMT, INCENP, INF2, INSYN2B, IPO5, IPO7, IQCF6, IQGAP1, IQGAP2, ISOC1, ITGA2, ITGA2B, ITGA6, ITGAL, ITGAM, ITGAV, ITGB1, ITGB2, ITGB3, ITGB6, ITIH1, ITIH2, ITIH3, ITIH4, ITLN1, JARID2, JCHAIN, JUP, KALRN, KATNB1, KCND2, KCNQ5, KCTD12, KDM2B, KDM5A, KEL, KIAA0586, KIF13A, KIF19, KIF21B, KIF2A, KIF5B, KIRREL1
KLC2, KLKB1, KLRF1, KNG1, KNL1, KPNB1, KPRP, KRT1, KRT10, KRT12, KRT13, KRT14, KRT15, KRT16, KRT17, KRT19, KRT2, KRT23, KRT24, KRT25, KRT26, KRT27, KRT28, KRT31, KRT33B, KRT34, KRT36, KRT4, KRT5, KRT6A, KRT6B, KRT6C, KRT7, KRT73, KRT74, KRT75, KRT76, KRT77, KRT78, KRT79, KRT8, KRT80, KRT85, KRT86, KRT9, KRTDAP, LACRT, LAMA5, LAMC1, LAMP1
LAMP2, LAMTOR1, LAMTOR2, LASP1, LAT, LBP, LCK, LDB1, LDHA, LDHAL6B, LDHB, LEG1, LGALS1, LGALS3, LGALS3BP, LGALS7B, LGALS9, LGALSL, LHFPL3, LIMK2, LIMS1, LIPC, LMAN1, LMAN2, LPA, LPL, LRBA, LRG1, LRP1, LRP1B, LRRC59, LTBP1, LTBP2, LTF, LUM, LY6G6F, LY75, LYN, LYZ, MAB21L1, MACROD1, MAN2A2, MANF, MAOB, MAP1LC3A, MAP4, MAP7D3, MAPDA, MAPK1, MAPRE1
MAPRE2, MASP1, MASP2, MAVS, MBD5, MBL2, MCAM, MCTS1, MCU, MDH1, MDH2, MDK, MDN1, ME2, MEX3B, MFNG, MGAM, MGAT2, MGLL, MGP, MICA, MICOS13, MIF, MLEC, MMRN1, MOB4, MPDU1, MPIG6B, MPO, MPP1, MPST, MRE11, MRPL32, MRTFA, MS4A1, MSH6, MSN, MST1L, MT-CO2, MTHFD1, MTPN, MTRNR2L1, MVP, MYADM, MYBL1, MYCBP, MYCT1, MYDGF, MYH1, MYH10
MYH13, MYH14, MYH2, MYH3, MYH4, MYH6, MYH7, MYH8, MYH9, MYL1, MYL12A, MYL12B, MYL3, MYL4, MYL6, MYL6B, MYL9, MYLK, MYO15A, MYO18A, MYO1C, MYO3A, MYO6, MYORG, NAA30, NAE1, NAP1L1, NAP1L4, NAPA, NAPRT, NCKAP1, NCKAP1L, NCL, NCOA2, NCOA3, NCSTN, NDUFA4, NDUFA5, NDUFB8, NDUFS3, NDUFV2, NEB, NEDD4, NEXN, NHERF1, NHS, NID1, NIN, NIPBL, NIPSNAP3A
NME1, NME2, NNT, NOA1, NPEPPS, NRXN3, NSD1, NSFL1C, NTN5, NUDT15, OBI1, OBSCN, OCEL1, ODF2, OGDH, OIT3, OLA1, OLFM2, OLFM4, OPN4, OR4K1, ORM1, ORM2, OTOF, OTUB1, P4HA1, P4HB, PA2G4, PACSIN2, PAFAH1B1, PAFAH1B2, PAICS, PALB2, PARD3B, PARK7, PARP4, PARVB, PCBP1, PCDH8, PCLO, PCMT1, PCNX3, PDCD10, PDCD6IP, PDE5A, PDHB, PDIA3, PDIA4, PDIA6, PDLIM1
PDLIM7, PEAK1, PEBP1, PECAM1, PEG10, PER3, PF4, PF4V1, PFDN6, PFKL, PFKP, PFN1, PGAM1, PGD, PGK1, PGLS, PGLYRP2, PGRMC1, PHB1, PHB2, PIGR, PIGS, PIK3C2A, PIN1, PIP, PIP4K2A, PIPOX, PKHD1L1, PKM, PLCD3, PLEC, PLEK, PLG, PLOD1, PLP2, PLTP, PLXNA4, PNKD, PNKP, PNP, POLQ, POLR2A, POMGNT1, PON1, POTEE, POTEF, POTEI, POTEJ, POTEKP, POTEM
PPA2, PPARG, PPBP, PPIA, PPIB, PPIF, PPIG, PPM1A, PPP1CA, PPP1CB, PPP1R12A, PPP1R12C, PPP2CB, PPP2R1A, PPT2, PRDX1, PRDX2, PRDX3, PRDX4, PRDX5, PRDX6, PREB, PREPL, PRG4, PRKACA, PRKACB, PRKAR1A, PRKAR2B, PRKCB, PRKCSH, PROM1, PROS1, PRPF31, PRR4, PRRC2A, PRSS3, PSMA1, PSMA2, PSMA3, PSMA4, PSMA5, PSMA6, PSMA7, PSMB1, PSMB10, PSMB2, PSMB3, PSMB4, PSMB5, PSMB6
PSMB7, PSMB8, PSMC1, PSMC2, PSMC3, PSMC5, PSMC6, PSMD1, PSMD11, PSMD13, PSMD2, PSMD3, PSMD5, PSME1, PSME2, PSTPIP2, PTGES3, PTGS1, PTGS2, PTPA, PTPN12, PTPN6, PTPRC, PTPRCAP, PTPRJ, PTPRM, PYGB, PYGL, PYGM, PZP, QDPR, QSOX1, RAB10, RAB11A, RAB11B, RAB13, RAB14, RAB15, RAB18, RAB1A, RAB1B, RAB21, RAB27B, RAB2A, RAB32, RAB33B, RAB35, RAB37, RAB3C, RAB3GAP1
RAB4A, RAB5A, RAB5B, RAB5C, RAB6A, RAB6B, RAB7A, RAB8A, RAB8B, RAC1, RAC2, RAC3, RALA, RALB, RALGAPA2, RAN, RANBP6, RAP1A, RAP1B, RAP2B, RARRES2, RARS1, RASA1, RASA3, RASGRP2, RBM20, RBM23, RBP4, RCN1, RDH11, REEP5, REG1A, RELN, RFC4, RFX8, RGCC, RGS10, RGS18, RHAG, RHCE, RHEB, RHOA, RHOF, RHOG, RMND1, RNASE3, RNF114, RNF17, RNF213, RNH1
ROCK2, ROPN1B, RP2, RPGRIP1L, RPL14, RPL18, RPL29, RPL32, RPL37, RPLP0, RPLP2, RPN2, RPS27A, RPS3, RPS6KA4, RRAS, RRBP1, RSU1, RTKN, RTN1, RTN2, RTN3, RTN4, RUVBL2, RYR2, S100A14, S100A4, S100A7, S100A8, S100A9, SAA1, SAA4, SACM1L, SAMD8, SAR1A, SASH1, SCCPDH, SCGB1A1, SCGB2A1, SCP2, SCUBE3, SDHB, SEC22B, SELE, SELENOP, SELP, SEPTIN11, SEPTIN2, SEPTIN6, SEPTIN7
SERPINA1, SERPINA10, SERPINA3, SERPINA4, SERPINA5, SERPINA6, SERPINA7, SERPINB1, SERPINB12, SERPINB3, SERPINB6, SERPINB9, SERPINC1, SERPIND1, SERPINE1, SERPINF1, SERPINF2, SERPING1, SETD1A, SFN, SFRP1, SFXN1, SFXN3, SH3BGRL, SH3BGRL2, SH3BGRL3, SHANK1, SHANK3, SHBG, SHMT2, SHROOM3, SKAP2, SKIC2, SLC12A8, SLC14A1, SLC16A1, SLC1A5, SLC25A11, SLC25A3, SLC25A5, SLC25A6, SLC2A1, SLC2A3, SLC40A1, SLC44A1, SLC4A1, SLC6A20, SLC9A9, SLPI, SNAP23
SNAP29, SNCA, SND1, SNTN, SNX3, SOD1, SOD2, SOHLH1, SPAG7, SPARC, SPATA2L, SPATA31H1, SPECC1, SPO11, SPP2, SPRR2E, SPRR2G, SPTA1, SPTB, SPTBN1, SPTBN5, SQOR, SRC, SRGAP2, SRGAP2C, SRGN, SRI, SSBP1, SSC5D, SSR1, SSR4, ST13, ST6GALNAC2, STATH, STIM1, STK24, STOM, STT3B, STX11, STX4, STX7, STXBP1, STXBP2, STXBP3, SUPT20H, SUPT6H, SURF4, SVEP1, SVIP, SYNE1
SYNJ1, SYTL4, TADA3, TAGLN2, TALDO1, TAOK3, TASOR2, TBX20, TBXAS1, TDRD1, TEKT1, TERF1, TET1, TF, TFRC, TGFB1, TGFB1I1, TGM1, TGM3, THAP6, THBS1, THBS2, THBS4, THEMIS, THY1, TIMP1, TJP2, TKT, TLK2, TLN1, TLN2, TMED10, TMED2, TMED5, TMED7, TMED9, TMEM131, TMEM132C, TMEM151A, TMEM201, TMEM232, TMEM40, TMEM68, TMF1, TMOD1, TMOD3, TMT1A, TMX1, TNC, TNF
TOLLIP, TOMM22, TOR4A, TP63, TPD52L2, TPI1, TPM1, TPM2, TPM3, TPM4, TPP1, TPP2, TPT1, TRAF3, TREML1, TREML4, TRIM32, TRIM58, TRIM65, TRIOBP, TRIP11, TROAP, TRPC5, TSGA13, TSPAN33, TSPAN8, TST, TTC12, TTN, TTR, TUBA1A, TUBA1B, TUBA4A, TUBA8, TUBB, TUBB1, TUBB2A, TUBB2B, TUBB3, TUBB4A, TUBB4B, TUBB6, TUBB8, TUBGCP6, TUFM, TWF2, TXN, TXNDC5, TXNL1, TXNRD3
TYMP, UBA1, UBA52, UBA7, UBB, UBC, UBE2N, UBE2V2, UBQLNL, UCKL1, UGDH, UGGT1, UGP2, UNC13D, UNC45A, UQCRC1, UQCRC2, USO1, USP5, USP9X, UTRN, VAMP3, VAMP7, VAMP8, VAPA, VAPB, VASP, VCL, VCP, VDAC1, VDAC2, VDAC3, VPS13C, VTN, VWF, WAC, WASF2, WDR1, WDR35, WDR43, WDR44, WFDC3, XPO1, YIPF1, YWHAB, YWHAE, YWHAG, YWHAH, YWHAQ, YWHAZ
ZC3H14, ZC3HC1, ZFHX4, ZFP64, ZG16B, ZNF132, ZNF14, ZNF215, ZNF286B, ZNF345, ZNF532, ZNF561, ZNF624, ZNF74, ZSWIM9, ZYX